Organism: Saccharomyces cerevisiae S288C
Assembly: Heterodimer

Components:
glutathione (CHEBI:16856), 1 copy
di-mu-sulfido-diiron(2+) (CHEBI:33737), 1 copy
BOL3 (BolA-like protein 3, UniProt P39724), 1 copy
GRX5 (Monothiol glutaredoxin-5, mitochondrial, UniProt Q02784), 1 copy

Evidence: biological system reconstruction evidence based on paralogy evidence used in manual assertion (ECO:0005546)
References: PMID 32910989, PMID 27532773

Complex: BOL3-GRX5 iron-sulfur cluster assembly complex
Complex Portal accession: CPX-6930
Also called: BOL3-GRX5 Fe-S cluster assembly complex; Class II iron-sulfur assembly complex, BOL3-GRX5; Monothiol iron-sulfur assembly complex, BOL3-GRX5

Reversibly binds [2Fe-2S] clusters and appears to play a role in Fe-S cluster assembly and trafficking, and in transferring an intact [2Fe-2S] cluster to an apo acceptor protein. Active in the nucleo-cytoplasmic compartments.

Properties: [2Fe-2S]-bridged heterocomplex with GRX5 providing two Cys ligands from the Cys-Gly-Phe-Ser (CGSF) active site and one glutathione molecule. BOL3 provides an invariant His which serves as a cluster ligand.

Gene Ontology: mitochondrion (GO:0005739); iron-sulfur cluster assembly complex (GO:1990229); iron-sulfur cluster assembly (GO:0016226); intracellular iron ion homeostasis (GO:0006879)